# Fluticasone furoate (JAN/USAN/INN)
KEGG drug D06315
Also called: Veramyst (TN)

Properties:
- Formula: C27H29F3O6S
- Exact mass: 538.1637
- Mol weight: 538.58

Efficacy:
- Anti-inflammatory, Glucocorticoid receptor agonist

Diseases:
- Allergic rhinitis
- Asthma

Targets:
- NR3C1 (GR)

Pathways of the targets:
- Neuroactive ligand-receptor interaction (hsa04080)

Metabolism:
- Enzyme: CYP3A4

Class:
- Anti-inflammatory
- DG01955  Corticosteroid
- DG02068  Glucocorticoid
- Metabolizing enzyme substrate
- DG01633  CYP3A/CYP3A4 substrate
- DG02913  CYP3A4 substrate

Classification:
- Anatomical Therapeutic Chemical (ATC) classification > D DERMATOLOGICALS > D07 CORTICOSTEROIDS, DERMATOLOGICAL PREPARATIONS > D07A CORTICOSTEROIDS, PLAIN > D07AC Corticosteroids, potent (group III) > D07AC17 Fluticasone
- Anatomical Therapeutic Chemical (ATC) classification > R RESPIRATORY SYSTEM > R01 NASAL PREPARATIONS > R01A DECONGESTANTS AND OTHER NASAL PREPARATIONS FOR TOPICAL USE > R01AD Corticosteroids > R01AD08 Fluticasone
- Anatomical Therapeutic Chemical (ATC) classification > R RESPIRATORY SYSTEM > R01 NASAL PREPARATIONS > R01A DECONGESTANTS AND OTHER NASAL PREPARATIONS FOR TOPICAL USE > R01AD Corticosteroids > R01AD12 Fluticasone furoate
- Anatomical Therapeutic Chemical (ATC) classification > R RESPIRATORY SYSTEM > R03 DRUGS FOR OBSTRUCTIVE AIRWAY DISEASES > R03B OTHER DRUGS FOR OBSTRUCTIVE AIRWAY DISEASES, INHALANTS > R03BA Glucocorticoids > R03BA05 Fluticasone
- Anatomical Therapeutic Chemical (ATC) classification > R RESPIRATORY SYSTEM > R03 DRUGS FOR OBSTRUCTIVE AIRWAY DISEASES > R03B OTHER DRUGS FOR OBSTRUCTIVE AIRWAY DISEASES, INHALANTS > R03BA Glucocorticoids > R03BA09 Fluticasone furoate
- USP drug classification > Respiratory Tract/Pulmonary Agents > Anti-inflammatories, Inhaled Corticosteroids > Fluticasone
- Therapeutic category of drugs in Japan > 1  Agents affecting nervous system and sensory organs > 13  Agents affecting sensory organs > 132  Otic and nasal agents > 1329  Others
- Therapeutic category of drugs in Japan > 2  Agents affecting individual organs > 22  Respiratory organ agents > 229  Miscellaneous > 2290  Miscellaneous
- Drug groups > Anti-inflammatory > DG01955  Corticosteroid > DG02068  Glucocorticoid > DG00420  Fluticasone
- Drug groups > Metabolizing enzyme substrate > DG01633  CYP3A/CYP3A4 substrate > DG02913  CYP3A4 substrate > DG00420  Fluticasone
- Drug classes > Anti-inflammatory > DG01955  Corticosteroid
- Target-based classification of drugs > Nuclear receptors > Estrogen like receptors > 3-Ketosteroid receptor > NR3C1 (GR)
- New drug approvals in Europe [br08329.html] > European public assessment reports (EPAR) authorised medicine
- New drug approvals in Japan [br08318.html] > Drugs with new active ingredients
- Drug metabolizing enzymes and transporters [br08309.html] > Drug metabolizing enzymes
- Rx-to-OTC switch list in the USA [br08315.html]

Comment:
- Therapeutic category: 1329 2290
- ATC code: D07AC17 R01AD08 R01AD12 R03BA05 R03BA09
- Chemical structure group: DG00420
- Product (DG00420): D01708<JP/US> D06315<JP/US>
- Product (mixture): D10501<JP/US> D11035<JP/US>

Cross-references:
- CAS: 397864-44-7
- PubChem: 47207972
- ChEBI: 74899
- PDB-CCD: GW6[PDBj]
- LigandBox: D06315
